Dusp14 (MGI:MGI:1927168)
Organism: Mus musculus
Type: Gene Ontology causal activity model

Other statements:
- Dusp14 (located in cytoplasm) [PMID 18385140]
- Dusp14 (located in nucleus) [PMID 18385140]